Organism: Homo sapiens

Regulation collected from pathway and interaction resources:
ATM (Serine-protein kinase ATM) acts on [this gene product] [SPIKE; PMID 17525332]
MYC (Myc proto-oncogene protein) activates [this gene product] [SPIKE; PMID 17093053]
Signalling regulators without a cited paper, each acts on [this gene product]: AURKB, CHEK1 [HPRD, PhosphoSite, iPTMnet, phosphoELM]
Phosphorylation at Ser618 by CHEK1 [HPRD, PhosphoSite, phosphoELM]; AURKB [PhosphoSite]
Phosphorylation at Ser627 by CHEK1 [HPRD, PhosphoSite]
Phosphorylation at Thr629 by CHEK1 [HPRD, PhosphoSite]
Phosphorylation at Ser649 by AURKB [HPRD, PhosphoSite, phosphoELM]
Binding partners, no direction known: CFTR [HINT, IntAct; PMID 29924966, 35156780]; EP300 [HPRD, SPIKE; PMID 11443112, 16713569]; HNRNPK [HINT, IntAct; PMID 26871637, 35271311]; NCOA6 [HPRD, SPIKE; PMID 11443112, 16713569]; PARP1 [HPRD, SPIKE; PMID 11443112, 16713569]; QKI [HPRD, SPIKE; PMID 16713569]; TARBP2 [HPRD, Lit-BM-17, SPIKE; PMID 11443112, 16713569]; XRCC5 [HPRD, SPIKE; PMID 11443112, 16713569]

Intercellular roles and location: intracellular

Target: RBM14
Identifier: Q96PK6
Protein name: RNA-binding protein 14